COQ2 (Homo sapiens): relations recorded in Recon X
Pathway Commons derived these pairs by rule from the database's reactions. Any PMIDs belong to those reactions, and may not test the pair.

COQ2 controls consumption of 4-hydroxybenzoate [PMID 1965190, 7380842, 15153069, 17374725, 17916383].
COQ2 controls production of 4-hydroxy-3-all-trans-decaprenylbenzoic acid [PMID 1965190, 7380842, 15153069].